L-isoleucine biosynthesis in Salmonella paratyphi A (strain ATCC 9150 / SARB42)

Class: Amino-acid biosynthesis

Sub-pathway: L-isoleucine from 2-oxobutanoate
Step 2 of 4: Ketol-acid reductoisomerase (NADP(+)), gene ilvC (SPA3748), UniProt Q5PJZ5, EC 1.1.1.86
  (2R)-2,3-dihydroxy-3-methylbutanoate + NADP(+) = (2S)-2-acetolactate + NADPH + H(+) [RHEA:22068]
  (2R,3R)-2,3-dihydroxy-3-methylpentanoate + NADP(+) = (S)-2-ethyl-2-hydroxy-3-oxobutanoate + NADPH + H(+) [RHEA:13493]
  Cofactors: Mg(2+)
  Evidence for the pathway: by sequence model
Step 3 of 4: Dihydroxy-acid dehydratase, gene ilvD (SPA3743), UniProt Q5PK00, EC 4.2.1.9
  (2R)-2,3-dihydroxy-3-methylbutanoate => 3-methyl-2-oxobutanoate + H2O [RHEA:24809]
  (2R,3R)-2,3-dihydroxy-3-methylpentanoate => (S)-3-methyl-2-oxopentanoate + H2O [RHEA:27694]
  Cofactors: [2Fe-2S] cluster, Mg(2+)
  Evidence for the pathway: by sequence model
